Simplified schematic of the T cell receptor signaling pathway
Signaling Pathways Critical for AIlergic Airway Inflammation. John D. Colgan, et al. Curr Opin Allergy Clin Immunol. ;10(1):42-47. PMC2838378, Figure 2

Simplified schematic of the T cell receptor signaling pathway. TCR engagement induces the kinase activity of Lck, which phosphorylates ITAMs in the CD3 zeta chains. Zap-70 is recruited to these phosphorylated ITAMs resulting activation of kinase activity and phosphorylation of downstream signaling molecules. Multi-protein complexes nucleated by the adapter protein LAT are formed. Components of these complexes mediate activation of MAPK pathways and generate second messenger molecules. These signals activate various transcription factors and induce T cell proliferation and differentiation.

Possible Homo sapiens genes, matched automatically to the figure's text: CD4, LCK, ITK, GRB2, LAT
